EC 4.2.3.11: sabinene-hydrate synthase

Other names: sabinene hydrate cyclase
Class: Lyases (EC 4.-.-.-) > Carbon-oxygen lyases (EC 4.2.-.-) > Acting on phosphates (EC 4.2.3.-)
Reaction catalysed:
- (2E)-geranyl diphosphate + H2O = sabinene hydrate + diphosphate
Rhea reactions: (2E)-geranyl diphosphate + H2O = sabinene hydrate + diphosphate (RHEA:19565)
Comments:
- Both cis- and trans- isomers of sabinene hydrate are formed.
- (3R)-Linalyl diphosphate is an intermediate in the reaction.
- Formerly EC 4.6.1.9.
Cofactors recorded on its proteins: Mn(2+) (2), Mg(2+) (2)
Pathways recorded on its proteins:
- Secondary metabolite biosynthesis; terpenoid biosynthesis (2)

Swiss-Prot proteins (2 in 1 organisms):
- Thymus vulgaris (Thyme): TPS6 (L0HAM7), TPS7 (L0HB77)
